Pathway figure: TGF-beta signalling in bovine mammary gland involution and a comparative assessment of MAC-T and BME-UV1 cells as in vitro models for its study
Paper: TGF-beta signalling in bovine mammary gland involution and a comparative assessment of MAC-T and BME-UV1 cells as in vitro models for its study. Charlotte Alexandra Mitz, et al. PeerJ. 2019;6:e6210. PMC6338098, F2
Possible Homo sapiens genes, matched automatically to the figure's text: TGFB1, SMAD4, SMAD2, SMAD3, BAD

Caption: TGFβ1 and IGF-1 repress each other’ signaling and consequent cellular response (apoptosis and survival, respectively), in bovine mammary epithelial cells. This involves the inhibition of TGFβ1 expression by IGF-I and the blockade of IGF-I signaling activation by TGFβ1-induced IGF binding proteins (IGFBPs). The exact mechanisms by which these occur have not been described for bovine mammary epithelium.
